Glycan: (GlcN)1 (Ino(acyl)-P)1 (Man)4 (EtN)3 (P)3
KEGG glycan G00151

[Properties]
  Composition: (GlcN)1 (Ino(acyl)-P)1 (Man)4 (EtN)3 (P)3

[Pathways]
  Glycosylphosphatidylinositol (GPI)-anchor biosynthesis (map00563)
  Metabolic pathways (map01100)

[Cross-references]
  GlyTouCan: G56360MU
  JCGGDB: JCGG-STR007925
